Left side:
- androst-4-ene-3,17-dione: CHEBI:16422; formula C19H26O2, charge 0; SMILES C[C@]12CCC(=O)C=C1CC[C@@H]1[C@@H]2CC[C@]2(C)C(=O)CC[C@@H]12
- NADPH [NADPH(4−)]: CHEBI:57783; formula C21H26N7O17P3, charge -4; SMILES NC(=O)C1=CN([C@@H]2O[C@H](COP(=O)([O-])OP(=O)([O-])OC[C@H]3O[C@@H](n4cnc5c(N)ncnc54)[C@H](OP(=O)([O-])[O-])[C@@H]3O)[C@@H](O)[C@H]2O)C=CC1
- H(+) [hydron]: CHEBI:15378; formula H, charge 1; SMILES [H+]
Right side:
- 5alpha-androstan-3,17-dione [5α-androstane-3,17-dione]: CHEBI:15994; formula C19H28O2, charge 0; SMILES C[C@]12CCC(=O)C[C@@H]1CC[C@@H]1[C@@H]2CC[C@]2(C)C(=O)CC[C@@H]12
- NADP(+) [NADP(3−)]: CHEBI:58349; formula C21H25N7O17P3, charge -3; SMILES NC(=O)c1ccc[n+]([C@@H]2O[C@H](COP(=O)([O-])OP(=O)([O-])OC[C@H]3O[C@@H](n4cnc5c(N)ncnc54)[C@H](OP(=O)([O-])[O-])[C@@H]3O)[C@@H](O)[C@H]2O)c1
Reaction SMILES (left to right): [H][C@@]12CCC3=CC(=O)CC[C@]3(C)[C@@]1([H])CC[C@]1(C)C(=O)CC[C@@]21[H].NC(=O)C1=CN([C@@H]2O[C@H](COP(=O)([O-])OP(=O)([O-])OC[C@H]3O[C@@H](N4C=NC5=C4N=CN=C5N)[C@H](OP(=O)([O-])[O-])[C@@H]3O)[C@@H](O)[C@H]2O)C=CC1.[H+]>>[H][C@@]12CC[C@]3([H])[C@]([H])(CC[C@]4(C)C(=O)CC[C@@]34[H])[C@@]1(C)CCC(=O)C2.NC(=O)C1=CC=C[N+]([C@@H]2O[C@H](COP(=O)([O-])OP(=O)([O-])OC[C@H]3O[C@@H](N4C=NC5=C4N=CN=C5N)[C@H](OP(=O)([O-])[O-])[C@@H]3O)[C@@H](O)[C@H]2O)=C1
Status: approved, chemically balanced.

Enzymes curated in Swiss-Prot (13 proteins, 10 organisms):
- Homo sapiens (Human): SRD5A1, 3-oxo-5-alpha-steroid 4-dehydrogenase 1 (P18405; physiological direction left-to-right; experimental; PMID:2339109); SRD5A3, Polyprenal reductase (Q9H8P0; physiological direction right-to-left; experimental; PMID:26855069)
- Rattus norvegicus (Rat): Srd5a1, 3-oxo-5-alpha-steroid 4-dehydrogenase 1 (P24008; physiological direction left-to-right; experimental; PMID:2339109); Srd5a3, Polyprenal reductase (Q5RJM1; physiological direction right-to-left; by similarity)
- Ailuropoda melanoleuca (Giant panda): SRD5A3, Polyprenal reductase (D2HBV9; physiological direction right-to-left; by similarity)
- Bos taurus (Bovine): SRD5A1, 3-oxo-5-alpha-steroid 4-dehydrogenase 1 (A5PJS2; physiological direction left-to-right; by similarity)
- Danio rerio (Zebrafish) (Brachydanio rerio): srd5a3, Polyprenal reductase (Q5RIU9; physiological direction right-to-left; by similarity)
- Macaca fascicularis (Crab-eating macaque) (Cynomolgus monkey): SRD5A1, 3-oxo-5-alpha-steroid 4-dehydrogenase 1 (Q28891; physiological direction left-to-right; by similarity)
- Mesocricetus auratus (Golden hamster): Srd5a3, Polyprenal reductase (C7T2J9; physiological direction right-to-left; by similarity)
- Mus musculus (Mouse): Srd5a1, 3-oxo-5-alpha-steroid 4-dehydrogenase 1 (Q68FF9; physiological direction left-to-right; by similarity); Srd5a3, Polyprenal reductase (Q9WUP4; physiological direction right-to-left; by similarity)
- Xenopus laevis (African clawed frog): srd5a3, Polyprenal reductase (Q8AVI9; physiological direction right-to-left; by similarity)
- Xenopus tropicalis (Western clawed frog) (Silurana tropicalis): srd5a3, Polyprenal reductase (Q0P4J9; physiological direction right-to-left; by similarity)

Literature: PMID:26855069, PMID:2339109, PMID:23246684

These participants make up RHEA:50816: androst-4-ene-3,17-dione + NADPH + H(+) = 5alpha-androstan-3,17-dione + NADP(+)
Gene Ontology function: GO:0047751 3-oxo-5-alpha-steroid 4-dehydrogenase (NADP+) activity
Cross-references: MetaCyc RXN-22011; KEGG R10242
Specific form of: 5alpha-androstan-3,17-dione + A = androst-4-ene-3,17-dione + AH2 (RHEA:51048); a 3-oxo-5alpha-steroid + NADP(+) = a 3-oxo-Delta(4)-steroid + NADPH + H(+) (RHEA:54384)
